Megalin in neuropsychiatric and neurological disorders
Receptor-mediated endocytosis by Megalin: Exploring its role in ligand interaction and disease mechanisms. Xian Zhang, et al. Genes Dis. 2026 Jul;13(4). PMC13058979, F2

The role of Megalin in neuropsychiatric and neurological disorders. Megalin significantly influences the proliferation and differentiation of oligodendrocyte precursor cells (OPCs), which are crucial for addressing both developmental and neurological disorders. Furthermore, Megalin plays a pivotal role in regulating the major depressive disorder (MDD) pathway, particularly through its relationship with DNA methylation, offering potential therapeutic targets for enhancing hippocampal neurogenesis. Additionally, this receptor impacts mitochondrial oxidative stress and cardiovascular health by modulating reactive oxygen species (ROS) levels, maintaining blood–brain barrier integrity, and addressing related conditions, such as ischemic cardiovascular diseases (ICVDs). Megalin also participates in neuroimmune responses to vascular nerve inflammation and diseases like multiple sclerosis (MS), contributing to the associated neuroinflammatory environment. In the context of neurodegenerative diseases, particularly AD, Megalin is involved in tau protein deposition and regulates critical gene pathways, including those related to insulin-like growth factor 1 (IGF-1), amyloid precursor protein (APP), and tau mRNA. Furthermore, in traumatic brain injury (TBI) repair, Megalin influences neuronal damage and regeneration processes, which are modulated by signaling pathways such as the NPXY motifs and CaMKII

Candidate Homo sapiens genes, from OCR of the figure and alias matching: DAB1, APP, IL7R, KIF1B
